Causal activity model. Organism: Homo sapiens.

1. activity of MEP1A [direct assay: PMID 22923609]
   is causally upstream of or within signaling receptor ligand precursor processing [direct assay: PMID 22923609]

2. activity of MEP1A [direct assay: PMID 22923609]
   is causally upstream of or within epidermal growth factor receptor ligand maturation [direct assay: PMID 22923609]

3. metallodipeptidase activity, enabled by MEP1A [direct assay: PMID 22923609]

4. metallopeptidase activity, enabled by MEP1A [direct assay: PMID 22923609]
Other statements:
- MEP1A (located in plasma membrane) [direct assay: PMID 22923609]

Gene products: MEP1A

Model: MEP1A (HGNC:7015)